Organism: Mus musculus
Source: CORUM 5.0

Subunits:
- Ptpn6
- Vav1

Complex: Ptpn6-Vav1 complex